tamibarotene
Rattus norvegicus, Comparative Toxicogenomics Database, MeSH C061133

Tamibarotene results in increased expression of:
- Gfap, Mbp, Ntrk2, Tubb3 (PMID 19182380)

Tamibarotene results in decreased expression of mRNA:
- Ifng, Il6, Tnf (PMID 11043609)

Tamibarotene results in increased phosphorylation of protein:
- Mapk1, Mapk3, Ntrk2 (PMID 19457078)

Tamibarotene results in increased expression of protein:
- Rara, Rarb (PMID 19457078)
- Slc1a1 (PMID 19450544)

Tamibarotene results in increased expression of mRNA:
- Bdnf (PMID 19457078)

Tamibarotene results in increased activity of protein:
- Slc1a1 (PMID 19450544)

Interactions in context:
- BDNF affects the reaction [tamibarotene results in increased phosphorylation of MAPK1 protein] (PMID 19457078)
- BDNF affects the reaction [tamibarotene results in increased phosphorylation of MAPK3 protein] (PMID 19457078)
- BDNF affects the reaction [tamibarotene results in increased phosphorylation of NTRK2 protein] (PMID 19457078)
- tamibarotene inhibits the reaction [MBP results in increased expression of IFNG mRNA] (PMID 11501064)
- tamibarotene inhibits the reaction [MBP results in increased expression of IL10 mRNA] (PMID 11501064)
- HX 600 promotes the reaction [tamibarotene inhibits the reaction [dinitrophenyl-human serum albumin conjugate results in increased expression of IL4 protein]] (PMID 11233995)
- LE 540 inhibits the reaction [tamibarotene inhibits the reaction [dinitrophenyl-human serum albumin conjugate results in increased expression of IL4 protein]] (PMID 11233995)
- tamibarotene inhibits the reaction [dinitrophenyl-human serum albumin conjugate results in increased expression of IL4 mRNA] (PMID 11233995)
- tamibarotene inhibits the reaction [dinitrophenyl-human serum albumin conjugate results in increased expression of IL4 protein] (PMID 11233995)
- tamibarotene affects the reaction [MBP results in increased expression of IL6 mRNA] (PMID 11501064)
- tamibarotene inhibits the reaction [MBP results in increased expression of NOS2 mRNA] (PMID 11501064)
- tamibarotene inhibits the reaction [MBP results in increased expression of TNF mRNA] (PMID 11501064)
- HX 630 promotes the reaction [tamibarotene results in increased activity of SLC1A1 protein] (PMID 19450544)
- HX 630 promotes the reaction [tamibarotene results in increased expression of SLC1A1 protein] (PMID 19450544)
